D-amino-acid N-acetyltransferase
Rhea reaction RHEA:20704

Enzyme classification: EC 2.3.1.36, D-amino-acid N-acetyltransferase
Equation: a D-alpha-amino acid + acetyl-CoA = an N-acetyl-D-amino acid + CoA + H(+)
Left side:
- a D-alpha-amino acid [D-α-amino acid zwitterion]: CHEBI:59871; formula C2H4NO2R, charge 0; SMILES *[C@@H]([NH3+])C(=O)[O-]
- acetyl-CoA [acetyl-CoA(4−)]: CHEBI:57288; formula C23H34N7O17P3S, charge -4; SMILES CC(=O)SCCNC(=O)CCNC(=O)[C@H](O)C(C)(C)COP(=O)([O-])OP(=O)([O-])OC[C@H]1O[C@@H](n2cnc3c(N)ncnc32)[C@H](O)[C@@H]1OP(=O)([O-])[O-]
Right side:
- an N-acetyl-D-amino acid [N-acetyl-D-amino acid anion]: CHEBI:58496; formula C4H5NO3R, charge -1; SMILES [1*][C@@H](NC(C)=O)C(=O)[O-]
- CoA [coenzyme A(4−)]: CHEBI:57287; formula C21H32N7O16P3S, charge -4; SMILES CC(C)(COP(=O)([O-])OP(=O)([O-])OC[C@H]1O[C@@H](n2cnc3c(N)ncnc32)[C@H](O)[C@@H]1OP(=O)([O-])[O-])[C@@H](O)C(=O)NCCC(=O)NCCS
- H(+) [hydron]: CHEBI:15378; formula H, charge 1; SMILES [H+]
Reaction SMILES (left to right): *[C@@H]([NH3+])C(=O)[O-].CC(=O)SCCNC(=O)CCNC(=O)[C@H](O)C(C)(C)COP(=O)([O-])OP(=O)([O-])OC[C@H]1O[C@@H](N2C=NC3=C2N=CN=C3N)[C@H](O)[C@@H]1OP(=O)([O-])[O-]>>[1*][C@@H](NC(C)=O)C(=O)[O-].CC(C)(COP(=O)([O-])OP(=O)([O-])OC[C@H]1O[C@@H](N2C=NC3=C2N=CN=C3N)[C@H](O)[C@@H]1OP(=O)([O-])[O-])[C@@H](O)C(=O)NCCC(=O)NCCS.[H+]
Status: approved, chemically balanced.
Gene Ontology function: GO:0047812 D-amino-acid N-acetyltransferase activity
Cross-references: MetaCyc D-AMINO-ACID-N-ACETYLTRANSFERASE-RXN; KEGG R02191
General form of 6 reaction(s):
- D-tryptophan + acetyl-CoA = N-acetyl-D-tryptophan + CoA + H(+) (RHEA:10060)
- D-glutamate + acetyl-CoA = N-acetyl-D-glutamate + CoA + H(+) (RHEA:76495)
- D-glutamine + acetyl-CoA = N-acetyl-D-glutamine + CoA + H(+) (RHEA:76547)
- D-aspartate + acetyl-CoA = N-acetyl-D-aspartate + CoA + H(+) (RHEA:76551)
- D-methionine + acetyl-CoA = N-acetyl-D-methionine + CoA + H(+) (RHEA:87255)
- D-phenylalanine + acetyl-CoA = N-acetyl-D-phenylalanine + CoA + H(+) (RHEA:87259)

Enzymes curated in Swiss-Prot (1 proteins, 1 organisms):
- Saccharomyces cerevisiae (strain ATCC 204508 / S288c) (Baker's yeast): HPA3, D-amino-acid N-acetyltransferase HPA3 (P39979; experimental; PMID:15375647, PMID:5847960, PMID:31478186)

Literature: PMID:15375647
